Target: TMEM81
Organism: Homo sapiens
Identifier: Q6P7N7
Protein name: Transmembrane protein 81

Regulation collected from pathway and interaction resources:
CNTN5 (Contactin-5) acts on TMEM81 [Cellinker, Wojtowicz2020; PMID 32822567]

Intercellular roles and location: adhesion, cell adhesion, plasma membrane, plasma membrane transmembrane, transmembrane, transmembrane predicted